# panobinostat
Type: chemical
Organism: Homo sapiens
Identifier: CHEBI:85990

Targets:
panobinostat (chemical) down-regulates the activity of HDAC1 by chemical inhibition. PMID 17868033
panobinostat (chemical) down-regulates the activity of HDAC2 by chemical inhibition. PMID 17868033
panobinostat (chemical) down-regulates the activity of HDAC3 by chemical inhibition. PMID 17868033
panobinostat (chemical) down-regulates the activity of HDAC4 by chemical inhibition. PMID 17868033
panobinostat (chemical) down-regulates the activity of HDAC6 by chemical inhibition. PMID 17868033
panobinostat (chemical) down-regulates the activity of HDAC7 by chemical inhibition. PMID 17868033
panobinostat (chemical) down-regulates the activity of HDAC8 by chemical inhibition. PMID 17868033
panobinostat (chemical) down-regulates the activity of HDAC9 by chemical inhibition. PMID 17868033